Interleukin 3 receptor, α subunit
Class: catalytic receptor
Family: IL-3 receptor family
Genes: human IL3RA; mouse Il3ra; rat Il3ra

Ligands:
1. Endogenous: IL-3 [IL3] (agonist, non-selective; human)
2. Approved drug: pivekimab sunirine (antibody, binding; pKd 10.4; human; PMID 29661755)